Gcdh (MGI:MGI:104541)
Organism: Mus musculus
Type: Gene Ontology causal activity model

Other statements:
- Gcdh (located in mitochondrial inner membrane) [PMID 12865426]
- Gcdh (located in mitochondrion (part of brain)) [PMID 14651853]
- Gcdh (located in mitochondrion (part of heart)) [PMID 14651853]
- Gcdh (located in mitochondrion (part of liver)) [PMID 14651853]
- Gcdh (located in mitochondrion (part of metanephros)) [PMID 14651853]
- Gcdh (located in mitochondrion) [PMID 18614015]